Kinase or kinase group: STLK3
Species: Mus musculus
Database: Phospho.ELM

Substrates and sites (2):
- Slc12a2 (solute carrier family 12, member 2): T205 DTHTNTYYLRTFGHNTMDAVP; PMID 17595523
- Stk39 (serine/threonine kinase 39): T243 GDVTRNKVRKTFVGTPCWMAP; T247 RNKVRKTFVGTPCWMAPEVME; PMID 16382158
